Ritodrine Drug Metabolism Action Pathway (PW144970)

Organism: Homo sapiens
Category: Drug Action

Compounds and other labels in the diagram
Ritodrine